Text mining of the figure suggests these Homo sapiens genes: HRAS, CD44, FADD, APC
Text mining of the figure suggests these Mus musculus genes: Mv, Cd44, Fasl, Fadd, Apc

Caption: Contribution of rafts and submicrometric cholesterol-enriched domains in cancer. (A) Rafts recruit and cluster proteins involved in proliferation, survival, adhesion, migration and apoptosis. Binding of growth factors induce phosphorylation (P) and activation of tyrosine kinase receptors (RTKs) recruited in raft, which then activate downstream signaling cascades like the phosphatidylinositol 3-kinase (PI3K)/AKT and MAPK pathway promoting cell proliferation and survival. Domains also promote adhesion and migration of cancer cells by recruitment of integrins and displacement of the cell surface adhesion receptor CD44 to non-raft membrane areas. Fas/CD95 death receptors cluster in rafts to recruit the adaptor molecule Fas-associated death domain (FADD) which activates the caspase-mediated pro-apoptotic signaling pathway. PIP2, phosphatidylinositol (4,5)-bisphosphate; PIP3, phosphatidylinositol (3,4,5)-trisphosphate; ECM, extracellular matrix; ERM, Ezrin/Radixin/Moesin; FAK, focal adhesion kinase. (B) Chol-enriched domains participate in membrane deformation either by forming actin-based and proteolytically-active invadopodia or releasing microvesicles (MVs). MMPs, matrix metalloproteinases. (C) Rafts mediate recognition between cells. The antigen presented at the surface of the antigen presenting cell (APC) by the major histocompatibility complex (MHC) class II is recognized by the T cell receptors (TCR) clustered in rafts and induce T cell activation. See the of the text for further details.
Paper: Alteration of cholesterol distribution at the plasma membrane of cancer cells: From evidence to pathophysiological implication and promising therapy strategy. Mauriane Maja, et al. Front Physiol. 2022;13:999883. PMC9682260, F4
Pathway figure: Alteration of cholesterol distribution at the plasma membrane of cancer cells: From evidence to pathophysiological implication and promising therapy strategy
